4 reactions in ModelSEED biochemistry, ordered through shared intermediates.

1. rxn25368 | RXN-9098.c | 1-4-Dihydroxy-2-naphthoate => CO2 + H+ + 1,4-Naphthoquinone
2. rxn25369 | RXN-9099.c | 1,4-Naphthoquinone => Juglone
3. rxn46172 | unnamed reaction | H+ + 1-4-Dihydroxy-2-naphthoate + Acceptor <=> CO2 + 1,4-Naphthoquinone + Donor-H2
4. rxn46868 | unnamed reaction | O2 + 1,4-Naphthoquinone + Donor-H2 <=> H2O + Juglone + Acceptor

The MetaCyc pathway above is juglone biosynthesis.
Classes: Quinone Secondary Metabolite Biosynthesis; Phenylpropanoid Derivative Biosynthesis; Secondary Metabolite Biosynthesis